Reaction: PMF [side 1] + D-glucose 6-phosphate [side 1] = PMF [side 2] + D-glucose 6-phosphate [side 2]
Mass and charge balanced. Transport between compartments.
Compounds:
- PMF (MNXM01; mnx:PMF), H, charge 1, SMILES [H+]
- D-glucose 6-phosphate (MNXM1364111; chebi:61548), C6H11O9P, charge -2, SMILES O=P([O-])([O-])OC[C@H]1OC(O)[C@H](O)[C@@H](O)[C@@H]1O

The same reaction in each source database:
- ModelSEED: H+ [outside] + D-glucose-6-phosphate [outside] = H+ [inside] + D-glucose-6-phosphate [inside]

Names: D-Glucose 6-phosphate transport via proton symport

Source identifiers: ModelSEED rxn12575
MetaNetX MNXR137092
